Reaction: O2 + Syringaldehyde <-> 2 H2O + Oxidized donor (SABIO-RK)

Bacillus subtilis: laccase (EC 1.10.3.2), cotA (P07788). Source: Methyl syringate: an efficient phenolic mediator for bacterial and fungal laccases (PMID 22995168).
  - Syringaldehyde + O2 => H2O + Oxidized donor; cofactor Cu2+; rate law Michaelis-Menten; recombinant; pH 8, 37 °C; Km(Syringaldehyde) 0.001 ± 0.0002 M, kcat/Km(Syringaldehyde) 1.6e+04 M^-1 s^-1, concentration(Syringaldehyde) 0.0001 to 0.01 M, kcat 16 ± 0.7 s^-1, Vmax 0.00025 ± 1.333e-05 mol s^-1 g^-1
Trametes versicolor: laccase (EC 1.10.3.2), LCC2 (Q12718). Source: Methyl syringate: an efficient phenolic mediator for bacterial and fungal laccases (PMID 22995168).
  - O2 + Syringaldehyde => H2O + Oxidized donor; cofactor Cu2+; rate law Michaelis-Menten; pH 4, 37 °C; kcat/Km(Syringaldehyde) 3.5e+04 M^-1 s^-1, Vmax 0.0006333 ± 1.833e-05 mol s^-1 g^-1, concentration(Syringaldehyde) 0.0001 to 0.01 M, Km(Syringaldehyde) 0.001 ± 0.0001 M, kcat 42 ± 1 s^-1